Linear model of the ergosterol biosynthetic pathway adapted from Saccharomyces cerevisiae
Ergosterol Biosynthesis Inhibitors Become Fungicidal when Combined with Calcineurin Inhibitors against Candida albicans, Candida glabrata, and Candida krusei. Chiatogu Onyewu, et al. Antimicrob Agents Chemother. 2003 Mar;47(3):956-964. PMC149324, F1

Linear model of the ergosterol biosynthetic pathway adapted from Saccharomyces cerevisiae. Significant intermediates are in boldface, and inhibitors are shown on the right. Commonly used drugs in the allylamine, azole, and morpholine classes are listed beneath the class names. CoA, coenzyme A.

Automatic matches of the figure's words to Homo sapiens gene names (unchecked): IDI1, HMGB1, HMGB1P5, HMGB2, FDFT1, LMAN1L, KCNH2, CUZD1, MSMO1, KCNH6, ERG, SC5D, KCNH7
